# Follicular helper T cells
Organism: Homo sapiens
Source: CellTypist, cell subtype

Members (9):
AREG, CH25H, CXCR5, ICOS, KLRB1, LPAR6, MAF, PDCD1, SOCS3